An enzyme

The enzyme described above: Transferred to 1.14.14.82
EC 1.14.13.21
Class: Oxidoreductases > Acting on paired donors, with incorporation or reduction of molecular oxygen > With NADH or NADPH as one donor, and incorporation of one atom of oxygen into the other donor

[Comment]
- Transferred entry: flavonoid 3'-monooxygenase. Now EC 1.14.14.82, flavonoid 3'-monooxygenase.

[History]
- EC 1.14.13.21 created 1983, deleted 2018
